Pathway figure: Imbalance of T cells in asthma pathogenesis
Paper: The Role of T Cells and Macrophages in Asthma Pathogenesis: A New Perspective on Mutual Crosstalk. Xueyi Zhu, et al. Mediators Inflamm. 2020;2020:7835284. PMC7453253, F1
Possible Homo sapiens genes, matched automatically to the figure's text: STAT4, IL33, FAS, IL25, FOXP3, STAT6, TSLP, BCL6, GATA3

Caption: Imbalance of T cells in asthma pathogenesis. In response to allergens, the naïve T (Tn) cells are activated by the macrophages and tend to differentiate into T helper (Th) 1, Th2, Th17, Th22, Th9, Th25, T regulatory (Treg), T follicular helper (Tfh), natural killer T (NKT), mucosal-associated invariant T (MAIT), γδT cells, cytotoxic CD8+T lymphocytes (CTLs), and memory T (Tm) cells. They secrete cytokines to activate and recruit the eosinophils, neutrophils, mast cells, and B cells. The arrows represent the secretions from these cells, affecting the progression of asthma. The transcriptional factors T-bet, Gata3, RAR-related orphan receptor (ROR) γt, Foxp3, and PU.1 are necessary to Th1, Th2, Th17, Treg, Th22, and Th9 cell activation. The signal transducer and activator of transcription (STAT) signals are involved in the process. Besides, caspase 8 and the Fas/FasL pathway are related to cell apoptosis mediated by CTLs.
